A biosynthetic gene cluster
Organism: Streptomyces sp. FR-008 (NCBI taxon 206662)
Biosynthetic class: NRPS, Type I; PKS
Locus: AY310323.2. Evidence linking the locus to the compound: Knock-out studies
Annotation: completeness unknown, quality questionable.

Genes, in cluster order
fscO (AAQ82549.1; 458 aa, - strand): FscO. predicted role: other
pabC (AAQ82550.2; 257 aa, - strand): PabC. domain order Aminotran_4
fscRI (AAQ82551.1; 222 aa, - strand): FscRI
fscRII (AAQ82552.1; 942 aa, - strand): FscRII. predicted role: regulatory
fscRIII (AAQ82553.1; 1014 aa, - strand): FscRIII. predicted role: regulatory
fscRIV (AAQ82554.1; 1005 aa, - strand): FscRIV. predicted role: regulatory
fscMI (AAQ82555.1; 458 aa, + strand): FscMI. predicted role: biosynthetic, additional
fscMII (AAQ82556.1; 352 aa, + strand): FscMII. predicted role: biosynthetic, additional; domain order Aminotran_5
fscP (AAQ82557.1; 393 aa, + strand): FscP. predicted role: biosynthetic, additional; domains p450
fscFE (AAQ82558.1; 64 aa, + strand): FscFE. predicted role: other
fscTE (AAQ82559.1; 285 aa, + strand): FscTE. predicted role: biosynthetic, additional; domain order Thioesterase
pabAB (AAQ82560.1; 723 aa, + strand): PabAB. predicted role: biosynthetic, additional
fscA (AAQ82561.1; 1743 aa, + strand): FscA. predicted role: biosynthetic; domain order AMP-binding - PKS_PP - PKS_KS(Modular-KS) - PKS_AT - PKS_PP - PKS_Docking_Cterm
fscTI (AAQ82562.1; 335 aa, + strand): FscTI. predicted role: transport
fscTII (AAQ82563.1; 239 aa, + strand): FscTII. predicted role: transport
fscC (AAQ82564.1; 10625 aa, - strand): FscC. predicted role: biosynthetic; domain order PKS_Docking_Nterm - PKS_KS(Modular-KS) - PKS_AT - PKS_DH - PKS_KR - ACP - PKS_KS(Modular-KS) - PKS_AT - PKS_DH - PKS_KR - ACP - PKS_KS(Modular-KS) - PKS_AT - PKS_DH - PKS_KR - PKS_PP - PKS_KS(Modular-KS) - PKS_AT - PKS_DH - PKS_KR - PKS_PP - PKS_KS(Modular-KS) - PKS_AT - PKS_DH - PKS_KR - PKS_PP - PKS_KS(Modular-KS) - PKS_AT - PKS_DH - PKS_KR - ACP - PKS_Docking_Cterm
fscB (AAQ82565.1; 5541 aa, - strand): FscB. predicted role: biosynthetic; domain order PKS_Docking_Nterm - PKS_KS(Modular-KS) - PKS_AT - PKS_KR - PKS_PP - PKS_KS(Modular-KS) - PKS_AT - PKS_DH - PKS_ER - PKS_KR - ACP - PKS_KS(Modular-KS) - PKS_AT - PKS_DH - PKS_KR - PKS_PP - PKS_Docking_Cterm
fscF (AAQ82566.1; 2049 aa, - strand): FscF. predicted role: biosynthetic; domain order PKS_Docking_Nterm - PKS_KS(Modular-KS) - PKS_AT - PKS_DH - PKS_KR - ACP
fscE (AAQ82567.1; 7771 aa, - strand): FscE. predicted role: biosynthetic; domain order PKS_KS(Modular-KS) - PKS_AT - PKS_DH - PKS_ER - PKS_KR - ACP - PKS_KS(Modular-KS) - PKS_AT - PKS_DH - PKS_ER - PKS_KR - ACP - PKS_KS(Modular-KS) - PKS_AT - PKS_KR - ACP - PKS_KS(Modular-KS) - PKS_AT - PKS_DH - PKS_ER - PKS_KR - ACP - PKS_Docking_Cterm
fscD (AAQ82568.1; 9550 aa, - strand): FscD. predicted role: biosynthetic; domain order PKS_Docking_Nterm - PKS_KS(Modular-KS) - PKS_AT - PKS_DH - PKS_KR - ACP - PKS_KS(Modular-KS) - PKS_AT - PKS_KR - ACP - PKS_KS(Modular-KS) - PKS_AT - PKS_KR - PKS_PP - PKS_KS(Modular-KS) - PKS_AT - PKS_KR - ACP - PKS_KS(Modular-KS) - PKS_AT - PKS_KR - PKS_PP - PKS_KS(Modular-KS) - PKS_AT - PKS_KR - ACP - PKS_Docking_Cterm
fscMIII (AAQ82569.1; 402 aa, - strand): FscMIII. predicted role: biosynthetic, additional; domains RmlD_sub_bind

Assembly line
Module Unk01 on fscA (NRPS type1): adenylation selecting para-aminobenzoic acid [Structure-based inference [PMID 14652074]]

References: PMID 14652074

This cluster makes candicidin (MIBiG BGC0000034).

Compounds
candicidin: C59H84N2O18, 1108.5719 Da; SMILES CC1/C=C/C=C/C=C/C=C/C=C/C=C/C=C/C(CC(C(C(CC(=O)CC(CC(CC(CC(=O)CCCC(=O)CC(=O)OC1C(C)CC(C)C(CC(=O)C2=CC=C(C=C2)N)O)O)O)O)O)C(=O)O)O)OC3C(C(C(C(O3)C)O)N)O; bioactivity: antifungal; database ids pubchem:6445669